EC 2.7.1.63: polyphosphate-glucose phosphotransferase (BRENDA) (part 1 of 2)
Reaction: (Phosphate)n + D-glucose = (Phosphate)n-1 + D-glucose 6-phosphate
Class: Transferases > Transferring phosphorus-containing groups > Phosphotransferases with an alcohol group as acceptor
Synonyms: All1371, GMK, inorganic polyphosphate/ATP-glucomannokinase, inorganic polyphosphate:D-glucose 6-phosphotransferase, More, PGPTase, phosphotransferase, polyphosphate-glucose, poly P glucokinase, poly(P) glucokinase, poly(P)/ATP-glucomannokinase, PolyP-dependent glucokinase, polyP-GK, polyP-Glk, polyphosphate glucokinase, polyphosphate-D-(+)-glucose-6-phosphotransferase, polyphosphate-dependent glucokinase, polyphosphate-glucose 6-phosphotransferase, polyphosphate/ATP-glucomannokinase, PP-Glk, PPGK, SCO5059
KEGG pathways: Amino sugar and nucleotide sugar metabolism; Biosynthesis of secondary metabolites; Glycolysis / Gluconeogenesis; Microbial metabolism in diverse environments

Szymona, M.; Ostrowski, W. Inorganic polyphosphate glucokinase of Mycobacterium (1964), Biochim. Biophys. Acta, 85, 283-295.
Organisms: Mycolicibacterium phlei
Substrates and products: (phosphate)n + D-glucose -> (phosphate)n-1 + D-glucose 6-phosphate (no utilization of triphosphate or tetrapolyphosphate)
Metals and ions: Mg2+ (activation)
Inhibitors (-): tripolyphosphate (when present in excess together with Grahams salt at pH 7.2)
KM: 0.175 mM for (Phosphate)n (pH 8.5, 37°C, in terms of acid-labile phosphate); 0.28 mM for D-glucose (pH 8.5, 37°C)
Molecular weight: 113000 Da (sucrose density gradient centrifugation)
pH optimum: 8.5
pH stability: 3.5 (t1/2: 24 h at 3°C or at 37°C plus 0.3 M KCl); 5-7 (24 h stable at 3°C)
Thermal stability: 37 °C (24 h, pH 4-5: precipitation and 80% of activity retained, above pH 5.5: inactivation within 24 h, 0.3 M KCl stabilizes)
Stability: dialysis against distilled water for 10 h leads to decreased activity; KCl, 0.3 M, stabilizes
Storage: frozen, partially purified preparation, several weeks
Purification: partial

Girbal, E.; Binot, R.A.; Monsan, P.F. Production, purification, properties and kinetic studies of free and immobilized polyphosphate:glucose-6-phosphotransferase from Mycobacterium phlei (1989), Enzyme Microb. Technol., 11, 518-527.
Organisms: Mycobacterium gordonae, Mycolicibacterium aurum, Mycolicibacterium phlei, Mycolicibacterium smegmatis, Mycolicibacterium thermoresistibile
Substrates and products: (phosphate)15 + D-glucose -> (phosphate)14 + D-glucose 6-phosphate [Mycolicibacterium phlei]; (phosphate)n + D-glucose -> (phosphate)n-1 + D-glucose 6-phosphate [Mycolicibacterium smegmatis, Mycolicibacterium aurum, Mycobacterium gordonae, Mycolicibacterium thermoresistibile]; (phosphate)n + D-glucose -> (phosphate)n-1 + D-glucose 6-phosphate (i.e. poly(P)n, no substrates are monophosphate, diphosphate or triphosphate) [Mycolicibacterium phlei]
Metals and ions: Ca2+ (activation, about 30% as efficient as Mg2+) [Mycolicibacterium phlei]; Mg2+ (activation) [Mycolicibacterium phlei]; Mg2+ (molar ratio poly(P)/Mg2+ above 0.5 inhibition below) [Mycolicibacterium phlei]; Mn2+ (activation, as effective as Mg2+) [Mycolicibacterium phlei]; Zn2+ (activation, about 30% as efficient as Mg2+) [Mycolicibacterium phlei]
Inhibitors (-): D-glucose (above 150 mM, substrate inhibition) [Mycolicibacterium phlei]; Mg2+ (molar ratio polyphosphate/Mg below 0.5, activation above, EDTA partially reverses) [Mycolicibacterium phlei]; Poly(P) (above 0.05 mM, substrate inhibition) [Mycolicibacterium phlei]
KM: 0.0072 mM for (phosphate)15 (pH 8.5, 30°C, soluble enzyme) [Mycolicibacterium phlei]; 0.13 mM for (phosphate)15 (pH 8.5, 30°C, immobilized enzyme) [Mycolicibacterium phlei]; 0.48 mM for D-glucose (pH 8.5, 30°C, soluble enzyme) [Mycolicibacterium phlei]; 0.6 mM for D-glucose (pH 8.5, 30°C, immobilized enzyme) [Mycolicibacterium phlei]
Specific activity: 140 µmol/min/mg [Mycolicibacterium phlei]
Localisation: cytosol [Mycolicibacterium phlei]
Subunits: x * 34000, SDS-PAGE [Mycolicibacterium phlei]
Molecular weight: 34000 Da (x * 34000, SDS-PAGE) [Mycolicibacterium phlei]; 275000-280000 Da (non-denaturing PAGE, gel filtration) [Mycolicibacterium phlei]
pH optimum: 6.4-8.3 (broad plateau) [Mycolicibacterium phlei]
pH range: 6-8.4 (very little activity below pH 6.0 and above pH 8.4) [Mycolicibacterium phlei]
pI: 5 (isoelectric focusing) [Mycolicibacterium phlei]
pH stability: 8.1-8.4 (immobilized enzyme is stable) [Mycolicibacterium phlei]
Stability: dialysed enzyme preparations are largely inactive, Mg2+ restores activity [Mycolicibacterium phlei]; enzyme immobilized on corn stover is stable for one months at pH 8.5, 30°C [Mycolicibacterium phlei]

Pepin, C.A.; Wood, H.G. Polyphosphate glucokinase from Propionibacterium shermanii. Kinetics and demonstration that the mechanism involves both processive and nonprocessive type reactions (1986), J. Biol. Chem., 261, 4476-4480.
Organisms: Propionibacterium freudenreichii subsp. shermanii
Reaction and mechanism: (phosphate)n + D-glucose = (phosphate)n-1 + D-glucose 6-phosphate (with long chain polyphosphates, the reaction proceeds by a processive type mechanism, with short polyphosphates the mechanism is nonprocessive)
Substrates and products: (phosphate)138 + D-glucose -> (phosphate)137 + D-glucose 6-phosphate; (phosphate)209 + D-glucose -> (phosphate)208 + D-glucose 6-phosphate; (phosphate)347 + D-glucose -> (phosphate)346 + D-glucose 6-phosphate; (phosphate)40 + D-glucose -> (phosphate)39 + D-glucose 6-phosphate; (phosphate)430 + D-glucose -> (phosphate)429 + D-glucose 6-phosphate; (phosphate)575 + D-glucose -> (phosphate)574 + D-glucose 6-phosphate; (phosphate)68 + D-glucose -> (phosphate)67 + D-glucose 6-phosphate; (phosphate)724 + D-glucose -> (phosphate)723 + D-glucose 6-phosphate; (phosphate)75 + D-glucose -> (phosphate)74 + D-glucose 6-phosphate; (phosphate)n + D-glucose -> (phosphate)n-1 + D-glucose 6-phosphate; ATP + D-glucose -> ADP + D-glucose 6-phosphate
KM: 0.002 mM for (phosphate)724 (pH 7.5, 30°C); 0.004 mM for (phosphate)575 (pH 7.5, 30°C); 0.0067 mM for (phosphate)430 (pH 7.5, 30°C); 0.0086 mM for (phosphate)347 (pH 7.5, 30°C); 0.013 mM for (phosphate)75 (pH 7.5, 30°C); 0.025 mM for (phosphate)209 (pH 7.5, 30°C); 0.037 mM for (phosphate)138 (pH 7.5, 30°C); 0.18 mM for (phosphate)68 (pH 7.5, 30°C); 0.94 mM for (phosphate)40 (pH 7.5, 30°C)
Specific activity: 15.3 µmol/min/mg
Purification: not separable from ATP-glucokinase; partial

Clark, J.E. Purification of polyphosphate glucokinase from Propionibacterium shermanii (1990), NATO ASI Ser. Ser. E, 186, 213-221.
Organisms: Propionibacterium freudenreichii subsp. shermanii
Substrates and products: (phosphate)n + D-glucose -> (phosphate)n-1 + D-glucose 6-phosphate
KM: 1.1 mM for D-glucose (pH 7.4)
Specific activity: 130 µmol/min/mg
Subunits: monomer (1 * 31000)
Molecular weight: 30000 Da (about, gel filtration); 31000 Da (1 * 31000)

Szymona, O.; Szymona, M. Polyphosphate- and ATP-glucose phosphotransferase activities of Nocardia minima (1979), Acta Microbiol. Pol., 28, 153-160.
Organisms: Nocardia minima
Substrates and products: (phosphate)n + D-glucose -> (phosphate)n-1 + D-glucose 6-phosphate
Inhibitors (-): NaCl (above 100 mM)
Molecular weight: 59000 Da (gel filtration)
Purification: partial

Szymona, O.; Szymona, M. Multiple forms of polyphosphate-glucose phosphotransferase in various Mycobacterium strains (1978), Acta Microbiol. Pol., 27, 73-76.
Organisms: Mycobacterium jucho, Mycobacterium pellegrino, Mycobacterium sp.
Substrates and products: (phosphate)n + D-glucose -> (phosphate)n-1 + D-glucose 6-phosphate [Mycobacterium sp., Mycobacterium jucho, Mycobacterium pellegrino]

Szymona, M.; Widomski, J. A kinetic study on inorganic polyphosphate glucokinase from Mycobacterium tuberculosis H37RA (1974), Physiol. Chem. Phys., 6, 393-404.
Organisms: Mycobacterium tuberculosis, Mycobacterium tuberculosis H37Ra / ATCC 25177
Substrates and products: (phosphate)10 + D-glucose -> (phosphate)9 + D-glucose 6-phosphate [Mycobacterium tuberculosis, Mycobacterium tuberculosis H37Ra / ATCC 25177]; (phosphate)n + D-glucose -> (phosphate)n-1 + D-glucose 6-phosphate (product: tetrapolyphosphate appears to precede the formation of tripolyphosphate which accumulates as the ultimate product) [Mycobacterium tuberculosis, Mycobacterium tuberculosis H37Ra / ATCC 25177]
Metals and ions: Mg2+ (activation) [Mycobacterium tuberculosis]
KM: 0.033 mM for (phosphate)10 (pH 7.5) [Mycobacterium tuberculosis]; 0.082 mM for (phosphate)10 (pH 8.5) [Mycobacterium tuberculosis]
Purification: partial [Mycobacterium tuberculosis]

Kowalczyk, T.H.; Horn, P.J.; Pan, W.H.; Phillips, N.F. Initial rate and equilibrium isotope exchange studies on the ATP-dependent activity of polyphosphate Glucokinase from Propionibacterium shermanii (1996), Biochemistry, 35, 6777-6785.
Organisms: Propionibacterium freudenreichii subsp. shermanii
Substrates and products: (phosphate)31 + D-glucose -> (phosphate)30 + D-glucose 6-phosphate; (phosphate)n + D-glucose -> (phosphate)n-1 + D-glucose 6-phosphate (the enzyme utilizes polyphosphate much more efficiently than it does ATP, with a turnover number/Kpolyphosphate to turnover number/KATP ratio of 2800); ATP + D-glucose -> ADP + D-glucose 6-phosphate (the enzyme utilizes polyphosphate much more efficiently than it does ATP, with a turnover number/Kpolyphosphate to turnover number/KATP ratio of 2800); CTP + glucose -> CDP + D-glucose 6-phosphate; dATP + glucose -> dADP + D-glucose 6-phosphate; GTP + glucose -> GDP + D-glucose 6-phosphate; UTP + glucose -> UDP + D-glucose 6-phosphate
Inhibitors (-): ADP (inhibits reaction with ATP); D-glucose 6-phosphate (inhibits reaction with ATP); D-xylose (inhibits reaction with ATP); Tetrapolyphosphate (inhibits reaction with ATP)
KM: 0.0012 mM for (phosphate)31 (pH 7.5, 30°C); 0.8 mM for GTP (pH 7.5, 30°C); 1.2 mM for dATP (pH 7.5, 30°C); 1.5 mM for ATP (pH 7.5, 30°C); 2.6 mM for UTP (pH 7.5, 30°C); 5.9 mM for CTP (pH 7.5, 30°C)
kcat: 7 s-1 for UTP (pH 7.5, 30°C); 7.4 s-1 for CTP (pH 7.5, 30°C); 11 s-1 for GTP (pH 7.5, 30°C); 14 s-1 for dATP (pH 7.5, 30°C); 25 s-1 for ATP (pH 7.5, 30°C); 56 s-1 for (phosphate)31 (pH 7.5, 30°C)
Purification: not separable from ATP-glucokinase

Hsieh, P.C.; Kowalczyk, T.H.; Phillips, N.F. Kinetic mechanisms of polyphosphate glucokinase from Mycobacterium tuberculosis (1996), Biochemistry, 35, 9772-9781.
Organisms: Mycobacterium tuberculosis
Reaction and mechanism: (phosphate)n + D-glucose = (phosphate)n-1 + D-glucose 6-phosphate (in the polyphosphate-dependent reaction the enzyme follows an ordered bi bi sequential mechanism with polyphosphate binding to the enzyme first and glucose 6-phosphate dissociating last. The ATP-dependent glucokinase reaction is consistent with an ordered bi bi sequential mechanism, with ATP binding to the enzyme first and glucose 6-phosphate leaving last)
Substrates and products: (phosphate)n + D-glucose -> (phosphate)n-1 + D-glucose 6-phosphate (polyphosphate is utilized nonprocessively with a preference for longer chains); ATP + D-glucose -> ADP + D-glucose 6-phosphate
Inhibitors (-): ADP (inhibits reaction with ATP); AMP (inhibits reaction with polyphosphate and glucose or ATP and glucose); ATP (at high concentrations competitive substrate inhibition with respect to glucose, ATP-dependent reaction); D-fructose 6-phosphate (inhibits reaction with polyphosphate and glucose or ATP and glucose); D-glucose 6-phosphate (inhibits reaction with polyphosphate and glucose); D-xylose (inhibits reaction with ATP; inhibits reaction with polyphosphate and glucose or ATP and glucose)
Ki: 6.6 mM for ATP (pH 7.5); 7.4 mM for ATP (pH 8.6)
KM: 0.06 mM for D-glucose (pH 7.5, reaction with ATP); 0.22 mM for D-glucose (pH 8.6, reaction with ATP); 0.88 mM for ATP (pH 7.5); 1.4 mM for ATP (pH 8.6)
kcat: 108 s-1 for ATP (pH 7.5); 108 s-1 for glucose (pH 7.5); 116 s-1 for ATP (pH 8.6); 116 s-1 for glucose (pH 8.6)

Hsieh, P.C.; Shenoy, B.C.; Samols, D.; Phillips, N.F. Cloning, expression, and characterization of polyphosphate glucokinase from Mycobacterium tuberculosis (1996), J. Biol. Chem., 271, 4909-4915.
Organisms: Mycobacterium tuberculosis, Mycobacterium tuberculosis H37Rv
Protein: ppgK (P9WIN1) [Mycobacterium tuberculosis, Mycobacterium tuberculosis H37Rv]
Substrates and products: (phosphate)n + D-glucose -> (phosphate)n-1 + D-glucose 6-phosphate [Mycobacterium tuberculosis, Mycobacterium tuberculosis H37Rv]; ATP + D-glucose -> ADP + D-glucose 6-phosphate [Mycobacterium tuberculosis, Mycobacterium tuberculosis H37Rv]
Specific activity: 203 µmol/min/mg (polyphosphate-dependent activity) [Mycobacterium tuberculosis]
Subunits: x * 33000, SDS-PAGE [Mycobacterium tuberculosis]; x * 27400, calculation from nucleotide sequence [Mycobacterium tuberculosis]
Molecular weight: 27400 Da (x * 27400, calculation from nucleotide sequence) [Mycobacterium tuberculosis]; 33000 Da (x * 33000, SDS-PAGE) [Mycobacterium tuberculosis]
Cloning: expression in Escherichia coli [Mycobacterium tuberculosis]
Purification: recombinant enzyme [Mycobacterium tuberculosis]

Tanaka, S.; Lee, S.O.; Hamaoka, K.; Kato, J.; Takiguchi, N.; Nakamura, K.; Ohtake, H.; Kuroda, A. Strictly polyphosphate-dependent glucokinase in a polyphosphate-accumulating bacterium, Microlunatus phosphovorus (2003), J. Bacteriol., 185, 5654-5656.
Organisms: Microlunatus phosphovorus, Microlunatus phosphovorus NM-1
Substrates and products: (phosphate)30 + D-glucose -> (phosphate)29 + D-glucose 6-phosphate [Microlunatus phosphovorus]; (phosphate)700 + D-glucose -> (phosphate)699 + D-glucose 6-phosphate [Microlunatus phosphovorus]; (phosphate)8 + D-glucose -> (phosphate)7 + D-glucose 6-phosphate [Microlunatus phosphovorus]; (phosphate)n + D-glucose => (phosphate)n-1 + D-glucose 6-phosphate [Microlunatus phosphovorus, Microlunatus phosphovorus NM-1]; (phosphate)n + D-mannose -> (phosphate)n-1 + D-mannose 6-phosphate (slowly) [Microlunatus phosphovorus, Microlunatus phosphovorus NM-1]; (phosphate)n + glucosamine -> (phosphate)n-1 + D-glucosamine 6-phosphate (rate similar to that of glucose) [Microlunatus phosphovorus, Microlunatus phosphovorus NM-1]; ATP + D-glucose -> ADP + D-glucose 6-phosphate (no activity with ATP) [Microlunatus phosphovorus, Microlunatus phosphovorus NM-1]; no activity with ATP [Microlunatus phosphovorus, Microlunatus phosphovorus NM-1]
Metals and ions: Co2+ (divalent cations activate in the order of decreasing effectiveness: Mg2+, Mn2+, Co2+, Zn2+) [Microlunatus phosphovorus]; Mg2+ (requires 1-10 mM Mg2+) [Microlunatus phosphovorus]; Mn2+ (divalent cations activate in the order of decreasing effectiveness: Mg2+, Mn2+, Co2+, Zn2+) [Microlunatus phosphovorus]; Zn2+ (divalent cations activate in the order of decreasing effectiveness: Mg2+, Mn2+, Co2+, Zn2+) [Microlunatus phosphovorus]
KM: 0.012 mM for (phosphate)8 [Microlunatus phosphovorus]; 0.06 mM for (phosphate)700 [Microlunatus phosphovorus]; 3.8 mM for (phosphate)30 [Microlunatus phosphovorus]
kcat: 87 s-1 for (phosphate)8 [Microlunatus phosphovorus]; 183 s-1 for (phosphate)700 [Microlunatus phosphovorus]; 270 s-1 for (phosphate)30 [Microlunatus phosphovorus]
Subunits: dimer (2 * 32000, SDS-PAGE) [Microlunatus phosphovorus]
Molecular weight: 32000 Da (2 * 32000, SDS-PAGE) [Microlunatus phosphovorus]; 64000 Da (gel filtration) [Microlunatus phosphovorus]
pH optimum: 5.5 [Microlunatus phosphovorus]
Temperature optimum: 30 °C [Microlunatus phosphovorus]

Mukai, T.; Kawai, S.; Matsukawa, H.; Matuo, Y.; Murata, K. Characterization and molecular cloning of a novel enzyme, inorganic polyphosphate/ATP-glucomannokinase, of Arthrobacter sp. strain KM (2003), Appl. Environ. Microbiol., 69, 3849-3857.
Organisms: Arthrobacter sp., Arthrobacter sp. KM
Substrates and products: (phosphate)n + D-glucose => (phosphate)n-1 + D-glucose 6-phosphate [Arthrobacter sp., Arthrobacter sp. KM]; (phosphate)n + D-mannose -> (phosphate)n-1 + D-mannose 6-phosphate (about 40% of the activity with glucose) [Arthrobacter sp., Arthrobacter sp. KM]; ATP + D-glucose -> ADP + D-glucose 6-phosphate [Arthrobacter sp., Arthrobacter sp. KM]; ATP + D-mannose -> ADP + D-mannose 6-phosphate (about 30% of the activity with glucose) [Arthrobacter sp., Arthrobacter sp. KM]; hexametaphosphate + D-glucose -> pentametaphosphate + D-glucose 6-phosphate [Arthrobacter sp.]; the enzyme also shows weak NAD kinase activity and fructokinase activity with polyphosphate or ATP [Arthrobacter sp., Arthrobacter sp. KM]
Metals and ions: Co2+ (divalent cation required, 86% of the activity with Mg2+ for the polyphosphate-dependent activity and 30% of the activity with Mg2+ for ATP-dependent activity, 5 mM) [Arthrobacter sp.]; Cu2+ (divalent cation required, 11% of the activity with Mg2+ for the polyphosphate-dependent activity and no activation of ATP-dependent activity, 5 mM) [Arthrobacter sp.]; Fe2+ (divalent cation required, no activation of the polyphosphate-dependent activity and 15% of the activity with Mg2+ for ATP-dependent acticity, 5 mM) [Arthrobacter sp.]; Mg2+ (divalent cation required, maximal activition of polyphosphate-dependent glucokinase and ATP-dependent glucokinase activity, 5 mM) [Arthrobacter sp.]; Mn2+ (divalent cation required, 82% of the activity with Mg2+ for the polyphosphate-dependent activity and 88% of the activity with Mg2+ for ATP-dependent activity, 5 mM) [Arthrobacter sp.]
KM: 0.02 mM for Hexametaphosphate (pH 7.0, 30°C) [Arthrobacter sp.]; 0.15 mM for mannose (pH 7.0, 30°C) [Arthrobacter sp.]; 0.2 mM for ATP (pH 7.0, 30°C) [Arthrobacter sp.]; 0.5 mM for glucose (pH 7.0, 30°C) [Arthrobacter sp.]
Specific activity: 110 µmol/min/mg (reaction with ATP and glucose) [Arthrobacter sp.]; 220 µmol/min/mg (reaction with polyphosphate and glucose) [Arthrobacter sp.]
pH optimum: 7.5 (polyphosphate- and ATP-dependent mannokinase activity, polyphosphate and ATP-dependent glucokinase activity) [Arthrobacter sp.]
pH range: 6-9.5 (pH 6.0: about 25% of maximal activity, pH 9.5: about 35% of maximal activity, polyphosphate-dependent and ATP-dependent mannokinase activity, polyphosphate and ATP-dependent glucokinase activity) [Arthrobacter sp.]
Temperature optimum: 45 °C (polyphosphate-dependent and ATP-dependent mannokinase activity, polyphosphate and ATP-dependent glucokinase activity) [Arthrobacter sp.]
Thermal stability: 40 °C (5 min, 50% loss of activity) [Arthrobacter sp.]

Phillips, N.F.B.; Hsieh, P.C.; Kowalczyk, T.H. Polyphosphate glucokinase (1999), Prog. Mol. Subcell. Biol., 23, 101-125.
Organisms: Acidipropionibacterium acidipropionici, Corynebacterium xerosis, Mycobacterium tuberculosis, Mycolicibacterium phlei, Nocardia minima, Propionibacterium freudenreichii subsp. shermanii
Natural substrates and products: (phosphate)n + D-glucose -> (phosphate)n-1 + D-glucose 6-phosphate (constitutive enzyme, enzyme is involved in metabolism of glucose) [Propionibacterium freudenreichii subsp. shermanii]
Substrates and products: (phosphate)35 + D-glucose -> (phosphate)34 + D-glucose 6-phosphate [Propionibacterium freudenreichii subsp. shermanii, Mycobacterium tuberculosis, Acidipropionibacterium acidipropionici]; (phosphate)400 + D-glucose -> (phosphate)399 + D-glucose 6-phosphate [Propionibacterium freudenreichii subsp. shermanii, Mycobacterium tuberculosis, Acidipropionibacterium acidipropionici]; ATP + D-glucose -> ADP + D-glucose 6-phosphate [Propionibacterium freudenreichii subsp. shermanii, Mycobacterium tuberculosis, Nocardia minima]; CTP + glucose -> CDP + D-glucose 6-phosphate [Propionibacterium freudenreichii subsp. shermanii, Mycobacterium tuberculosis]; GTP + glucose -> GDP + D-glucose 6-phosphate [Propionibacterium freudenreichii subsp. shermanii, Mycobacterium tuberculosis]; TTP + glucose -> TDP + D-glucose 6-phosphate [Mycobacterium tuberculosis]; UTP + glucose -> UDP + D-glucose 6-phosphate [Propionibacterium freudenreichii subsp. shermanii, Mycobacterium tuberculosis]; XTP + glucose -> XDP + D-glucose 6-phosphate [Mycobacterium tuberculosis]
KM: 0.000005 mM for (phosphate)400 [Propionibacterium freudenreichii subsp. shermanii]; 0.00008 mM for (phosphate)400 [Mycobacterium tuberculosis]; 0.0012 mM for (phosphate)35 [Propionibacterium freudenreichii subsp. shermanii]; 0.0046 mM for (phosphate)35 [Mycobacterium tuberculosis]; 0.0088 mM for (phosphate)35 [Acidipropionibacterium acidipropionici]; 0.037 mM for (phosphate)400 [Acidipropionibacterium acidipropionici]; 0.15 mM for ATP [Propionibacterium freudenreichii subsp. shermanii]; 0.4 mM for ATP [Acidipropionibacterium acidipropionici]; 0.88 mM for ATP [Mycobacterium tuberculosis]
kcat: 25 s-1 for ATP [Propionibacterium freudenreichii subsp. shermanii]; 41 s-1 for (phosphate)400 [Acidipropionibacterium acidipropionici]; 55 s-1 for (phosphate)35 [Acidipropionibacterium acidipropionici]; 57 s-1 for (phosphate)35 [Propionibacterium freudenreichii subsp. shermanii]; 63 s-1 for ATP [Acidipropionibacterium acidipropionici]; 116 s-1 for glucose [Mycobacterium tuberculosis]; 163 s-1 for (phosphate)400 [Mycobacterium tuberculosis]; 196 s-1 for (phosphate)35 [Mycobacterium tuberculosis]; 371 s-1 for (phosphate)400 [Propionibacterium freudenreichii subsp. shermanii]
Subunits: dimer (2 * 30000, about, SDS-PAGE) [Propionibacterium freudenreichii subsp. shermanii, Mycobacterium tuberculosis, Acidipropionibacterium acidipropionici]
Molecular weight: 30000 Da (2 * 30000, about, SDS-PAGE) [Propionibacterium freudenreichii subsp. shermanii, Mycobacterium tuberculosis, Acidipropionibacterium acidipropionici]; 63000 Da (gel filtration) [Propionibacterium freudenreichii subsp. shermanii]; 66000 Da (gel filtration) [Mycobacterium tuberculosis]
Cloning: expression in Escherichia coli [Mycobacterium tuberculosis]

Mukai, T.; Kawai, S.; Mori, S.; Mikami, B.; Murata, K. Crystal structure of bacterial inorganic polyphosphate/ATP-glucomannokinase. Insights into kinase evolution (2004), J. Biol. Chem., 279, 50591-50600.
Organisms: Arthrobacter sp., Arthrobacter sp. KM
Protein: gene GMK [Arthrobacter sp., Arthrobacter sp. KM]
Reaction and mechanism: (phosphate)n + D-glucose = (phosphate)n-1 + D-glucose 6-phosphate (glucose and phosphate substrate binding site structures) [Arthrobacter sp.]
Natural substrates and products: (phosphate)n + D-glucose -> (phosphate)n-1 + D-glucose 6-phosphate [Arthrobacter sp., Arthrobacter sp. KM]
Subunits: structure modeling of the C-terminal and N-terminal domains, and large and small domains, respectively [Arthrobacter sp.]
Crystal structure: purified recombinant enzyme, hanging drop vapour diffusion method, cyrstallization drop on a silconized coverslip by mixing of 0.003 ml protein solution consisting of 10 mg/ml protein in 10 mM glucose, and 10 mM potassium phosphate, pH 7.0, with an equal volume of mother liquor composed of 2.0 M ammonium sulfate, 2% v/v PEG 400, and 0.1 M HEPES, pH 8.0, cyrstals are soaked in several heavy atom derivative solutions containing 1 mM of UO2Ac2, 10 mM AgNO3, 10 mM GdCl2, 1 mM HgCl2, 10 mM K2Pt(CN)4, 2 mM TmCl2, or 1 mM EuCl3 in 0.1 M Tris-HCl at different pH-values, dependent on the heavy atom salt, for 20-60 min at 20°C, X-ray diffraction structure determiination and analysis at 3.0 A resolution, modeling [Arthrobacter sp.]
Cloning: gene GMK, expression in Escherichia coli strain BL21(DE3) [Arthrobacter sp.]
Purification: recombinant enzyme from Escherichia coli in several steps [Arthrobacter sp.]
Names used: GMK [Arthrobacter sp.]; inorganic polyphosphate/ATP-glucomannokinase [Arthrobacter sp.]; the enzyme belongs to the poly(P)-dependent kinase family [Arthrobacter sp.]; poly(P)/ATP-glucomannokinase [Arthrobacter sp.]

Pallerla, S.R.; Knebel, S.; Polen, T.; Klauth, P.; Hollender, J.; Wendisch, V.F.; Schoberth, S.M. Formation of volutin granules in Corynebacterium glutamicum (2005), FEMS Microbiol. Lett., 243, 133-140.
Organisms: Corynebacterium glutamicum
Substrates and products: (phosphate)n + D-glucose -> (phosphate)n-1 + D-glucose 6-phosphate
Metals and ions: Mg2+
Localisation: volutin granule
Molecular weight: 29000 Da (SDS-PAGE)
Names used: poly P glucokinase; PPGK

Lindner, S.N.; Knebel, S.; Pallerla, S.R.; Schoberth, S.M.; Wendisch, V.F. Cg2091 encodes a polyphosphate/ATP-dependent glucokinase of Corynebacterium glutamicum (2010), Appl. Microbiol. Biotechnol., 87, 703-713.
Organisms: Corynebacterium glutamicum, Corynebacterium glutamicum ATCC 13032
Protein: A0A160PRJ4 (gene cg2091 or ppgK) [Corynebacterium glutamicum, Corynebacterium glutamicum ATCC 13032]
Natural substrates and products: (phosphate)n + D-glucose -> (phosphate)n-1 + D-glucose 6-phosphate [Corynebacterium glutamicum]
Substrates and products: (phosphate)120 + D-glucose -> (phosphate)119 + D-glucose 6-phosphate [Corynebacterium glutamicum]; (phosphate)15 + D-glucose -> (phosphate)14 + D-glucose 6-phosphate [Corynebacterium glutamicum]; (phosphate)20 + D-glucose -> (phosphate)19 + D-glucose 6-phosphate [Corynebacterium glutamicum]; (phosphate)25 + D-glucose -> (phosphate)24 + D-glucose 6-phosphate [Corynebacterium glutamicum]; (phosphate)4 + D-glucose -> (phosphate)3 + D-glucose 6-phosphate [Corynebacterium glutamicum]; (phosphate)45 + D-glucose -> (phosphate)44 + D-glucose 6-phosphate [Corynebacterium glutamicum]; (phosphate)5 + D-glucose -> (phosphate)4 + D-glucose 6-phosphate [Corynebacterium glutamicum]; (phosphate)65 + D-glucose -> (phosphate)64 + D-glucose 6-phosphate [Corynebacterium glutamicum]; (phosphate)75 + D-glucose -> (phosphate)74 + D-glucose 6-phosphate [Corynebacterium glutamicum]; ATP + D-glucose -> ADP + D-glucose 6-phosphate (see also glucokinase, EC 2.7.1.2) [Corynebacterium glutamicum, Corynebacterium glutamicum ATCC 13032]; CTP + D-glucose -> CDP + D-glucose 6-phosphate [Corynebacterium glutamicum, Corynebacterium glutamicum ATCC 13032]; GTP + D-glucose -> GDP + D-glucose 6-phosphate [Corynebacterium glutamicum]; ITP + D-glucose -> IDP + D-glucose 6-phosphate [Corynebacterium glutamicum, Corynebacterium glutamicum ATCC 13032]; PolyP is highly preferred over ATP and other NTPs as substrate and with respect to the tested PolyPs differing in chain length. The protein is most active with PolyP75 [Corynebacterium glutamicum, Corynebacterium glutamicum ATCC 13032]; UTP + D-glucose -> UDP + D-glucose 6-phosphate [Corynebacterium glutamicum, Corynebacterium glutamicum ATCC 13032]
Activators (+): no effect by fructose 1,6-bisphosphate, xylose, cAMP, UDP glucose, and glucose 1,6-bisphosphate [Corynebacterium glutamicum]
Inhibitors (-): ADP [Corynebacterium glutamicum]; AMP [Corynebacterium glutamicum]; no effect by fructose 1,6-bisphosphate, xylose, cAMP, UDP glucose, and glucose 1,6-bisphosphate [Corynebacterium glutamicum]
Ki: 11 mM for ADP (pH 7.0, temperature not specified in the publication) [Corynebacterium glutamicum]; 15 mM for AMP (pH 7.0, temperature not specified in the publication) [Corynebacterium glutamicum]
KM: 0.1 mM for (phosphate)65 (pH 7.0, temperature not specified in the publication) [Corynebacterium glutamicum]; 0.1 mM for (phosphate)120 (pH 7.0, temperature not specified in the publication) [Corynebacterium glutamicum]; 0.2 mM for (phosphate)45 (pH 7.0, temperature not specified in the publication) [Corynebacterium glutamicum]; 0.3 mM for (phosphate)25 (pH 7.0, temperature not specified in the publication) [Corynebacterium glutamicum]; 0.3 mM for (phosphate)75 (pH 7.0, temperature not specified in the publication) [Corynebacterium glutamicum]; 0.4 mM for (phosphate)20 (pH 7.0, temperature not specified in the publication) [Corynebacterium glutamicum]; 0.5 mM for (phosphate)4 (pH 7.0, temperature not specified in the publication) [Corynebacterium glutamicum]; 0.6 mM for (phosphate)15 (pH 7.0, temperature not specified in the publication) [Corynebacterium glutamicum]; 0.8 mM for ITP (pH 7.0, temperature not specified in the publication) [Corynebacterium glutamicum]; 0.8 mM for (phosphate)5 (pH 7.0, temperature not specified in the publication) [Corynebacterium glutamicum]; 1.5 mM for UTP (pH 7.0, temperature not specified in the publication) [Corynebacterium glutamicum]; 3.5 mM for GTP (pH 7.0, temperature not specified in the publication) [Corynebacterium glutamicum]; 3.9 mM for CTP (pH 7.0, temperature not specified in the publication) [Corynebacterium glutamicum]; 6 mM for ATP (pH 7.0, temperature not specified in the publication) [Corynebacterium glutamicum]
kcat: 0.1 s-1 for CTP (pH 7.0, temperature not specified in the publication) [Corynebacterium glutamicum]; 0.2 s-1 for (phosphate)5 (pH 7.0, temperature not specified in the publication) [Corynebacterium glutamicum]; 0.3 s-1 for UTP (pH 7.0, temperature not specified in the publication) [Corynebacterium glutamicum]; 0.4 s-1 for ATP (pH 7.0, temperature not specified in the publication) [Corynebacterium glutamicum]; 1.3 s-1 for GTP (pH 7.0, temperature not specified in the publication) [Corynebacterium glutamicum]; 2.5 s-1 for (phosphate)4 (pH 7.0, temperature not specified in the publication) [Corynebacterium glutamicum]; 3.3 s-1 for ITP (pH 7.0, temperature not specified in the publication) [Corynebacterium glutamicum]; 6 s-1 for (phosphate)15 (pH 7.0, temperature not specified in the publication) [Corynebacterium glutamicum]; 8.3 s-1 for (phosphate)45 (pH 7.0, temperature not specified in the publication) [Corynebacterium glutamicum]; 8.5 s-1 for (phosphate)20 (pH 7.0, temperature not specified in the publication) [Corynebacterium glutamicum]; 10 s-1 for (phosphate)25 (pH 7.0, temperature not specified in the publication) [Corynebacterium glutamicum]; 11.3 s-1 for (phosphate)120 (pH 7.0, temperature not specified in the publication) [Corynebacterium glutamicum]; 11.6 s-1 for (phosphate)65 (pH 7.0, temperature not specified in the publication) [Corynebacterium glutamicum]; 15.4 s-1 for (phosphate)75 (pH 7.0, temperature not specified in the publication) [Corynebacterium glutamicum]
kcat/KM: 0.03 mM-1 s-1 for CTP (pH 7.0, temperature not specified in the publication) [Corynebacterium glutamicum]; 0.07 mM-1 s-1 for ATP (pH 7.0, temperature not specified in the publication) [Corynebacterium glutamicum]; 0.2 mM-1 s-1 for UTP (pH 7.0, temperature not specified in the publication) [Corynebacterium glutamicum]; 0.3 mM-1 s-1 for (phosphate)5 (pH 7.0, temperature not specified in the publication) [Corynebacterium glutamicum]; 0.4 mM-1 s-1 for GTP (pH 7.0, temperature not specified in the publication) [Corynebacterium glutamicum]; 4.1 mM-1 s-1 for ITP (pH 7.0, temperature not specified in the publication) [Corynebacterium glutamicum]; 5 mM-1 s-1 for (phosphate)4 (pH 7.0, temperature not specified in the publication) [Corynebacterium glutamicum]; 10 mM-1 s-1 for (phosphate)15 (pH 7.0, temperature not specified in the publication) [Corynebacterium glutamicum]; 21.3 mM-1 s-1 for (phosphate)20 (pH 7.0, temperature not specified in the publication) [Corynebacterium glutamicum]; 33.3 mM-1 s-1 for (phosphate)25 (pH 7.0, temperature not specified in the publication) [Corynebacterium glutamicum]; 41.5 mM-1 s-1 for (phosphate)45 (pH 7.0, temperature not specified in the publication) [Corynebacterium glutamicum]; 51.3 mM-1 s-1 for (phosphate)75 (pH 7.0, temperature not specified in the publication) [Corynebacterium glutamicum]; 113 mM-1 s-1 for (phosphate)120 (pH 7.0, temperature not specified in the publication) [Corynebacterium glutamicum]; 116 mM-1 s-1 for (phosphate)65 (pH 7.0, temperature not specified in the publication) [Corynebacterium glutamicum]
Function: evolution (phylogenetic analysis) [Corynebacterium glutamicum]; malfunction (a ppgK deletion mutant shows slowed growth in minimal medium with maltose as sole carbon source or under phosphate starvation. Moreover, in minimal medium containing 2 to 4% w/v glucose as carbon source, DELTAppgK grows to lower final biomass concentrations than the wild-type. Growth of a ppgK overexpressing strain is increased as compared to wild-type and empty vector control, respectively) [Corynebacterium glutamicum]; physiological function (presence of PPGK entails a growth advantage) [Corynebacterium glutamicum]
Localisation: the enzyme is a component of PolyP containing granular (voluntin) in Corynebacterium glutamicum [Corynebacterium glutamicum]
Subunits: homodimer (2 * 26700, about, sequence calculation) [Corynebacterium glutamicum]; PolyP supports the formation of homodimers, the active form of PPGK [Corynebacterium glutamicum]
Molecular weight: 26700 Da (2 * 26700, about, sequence calculation) [Corynebacterium glutamicum]; 67800 Da (recombinant detagged enzyme, gel filtration) [Corynebacterium glutamicum]
pH optimum: 7.4 [Corynebacterium glutamicum]
pH range: 5.7-8.4 (84% activity at pH 6.4 in 50 mM MES and 73% activity at pH 8.4 in 50 mM glycylglycine) [Corynebacterium glutamicum]
Thermal stability: 30-40 °C (purified recombinant enzyme, 100% remaining activity after 1 h) [Corynebacterium glutamicum]; 50 °C (purified recombinant enzyme, 12% remaining activity after 1 h) [Corynebacterium glutamicum]; 60 °C (purified recombinant enzyme, no remaining activity after 5 min) [Corynebacterium glutamicum]
Cloning: gene cg2091 or ppgK, sequence comparisons and phylogenetic analysis, expression of His-tagged enzyme in Escherichia coli strain BL21(DE3), subcloning in Escherichia coli strain DH5alpha [Corynebacterium glutamicum]
Purification: recombinant His-tagged enzyme from Escherichia coli strain BL21(DE3) by nickel affinity chromatography and His-tag cleavage with factor Xa [Corynebacterium glutamicum]
Names used: PolyP-dependent glucokinase [Corynebacterium glutamicum]; polyphosphate-dependent glucokinase [Corynebacterium glutamicum]; PPGK [Corynebacterium glutamicum]